MNXR113497: chanoclavine-I:NAD+ oxidoreductase

Reaction: chanoclavine-I (MNXM10913) + NAD(+) (MNXM8) = NADH (MNXM10) + chanoclavine-I aldehyde (MNXM1100298) + H(+) (MNXM1)
Mass and charge balanced.
Compounds:
- chanoclavine-I (MNXM10913; chebi:72949), C16H21N2O, charge 1, SMILES C[NH2+][C@@H]1CC2=CNC3=C2C(=CC=C3)[C@H]1/C=C(\C)CO
- NAD(+) (MNXM8; chebi:57540), C21H26N7O14P2, charge -1, SMILES NC(=O)C1=CC=C[N+]([C@@H]2O[C@H](COP(=O)([O-])OP(=O)([O-])OC[C@H]3O[C@@H](N4C=NC5=C4N=CN=C5N)[C@H](O)[C@@H]3O)[C@@H](O)[C@H]2O)=C1
- NADH (MNXM10; chebi:57945), C21H27N7O14P2, charge -2, SMILES NC(=O)C1=CN([C@@H]2O[C@H](COP(=O)([O-])OP(=O)([O-])OC[C@H]3O[C@@H](N4C=NC5=C4N=CN=C5N)[C@H](O)[C@@H]3O)[C@@H](O)[C@H]2O)C=CC1
- chanoclavine-I aldehyde (MNXM1100298; chebi:71487), C16H19N2O, charge 1, SMILES C[NH2+][C@@H]1CC2=CNC3=C2C(=CC=C3)[C@H]1/C=C(\C)C=O
- H(+) (MNXM1; mnx:PROTON), H, charge 1, SMILES [H+]
EC numbers: 1.1.1.332 (chanoclavine-I dehydrogenase)

The same reaction in each source database:
- KEGG R10128 (chanoclavine-I:NAD+ oxidoreductase): Chanoclavine-I + NAD+ <=> Chanoclavine-I aldehyde + NADH + H+
- MetaCyc RXN-13468: chanoclavine-I + NAD+ => chanoclavine-I aldehyde + NADH + H+
- Rhea 33891: chanoclavine-I + NAD(+) = chanoclavine-I aldehyde + NADH + H(+)
- ModelSEED rxn40023 (chanoclavine-I:NAD+ oxidoreductase): NAD + Chanoclavine-I = NADH + H+ + Chanoclavine-I aldehyde
- ModelSEED rxn43395: NAD + chanoclavin = NADH + H+ + Chanoclavine-I aldehyde
